Complex: KCNA4-KCNA5 complex
Species: Homo sapiens
Database: CORUM
Synonyms: K1v.4-Kv1.5 complex
Functions: voltage-gated potassium channel activity; potassium ion transport; voltage-gated potassium channel complex; potassium ion transmembrane transport
Drugs: Fampridine (4-aminopyridine) blocks KCNA4-KCNA5 complex activity. (PMID:8495559) Fampridine (4-aminopyridine) interacts with KCNA4. (PMID:11901231) KCNA5 interacts with fampridine (4-aminopyridine). (PMID:7473178)
Cell line: in vitro
Purification: direct interaction; expression level alteration
Reference: PMID 8495559

Subunits (2):
- KCNA4 (potassium voltage-gated channel subfamily A member 4): Potassium voltage-gated channel subfamily A member 4; 2 copies
- KCNA5 (potassium voltage-gated channel subfamily A member 5): Potassium voltage-gated channel subfamily A member 5; 2 copies
